Z-Z:*-O0:O0+O1a+O1a-O0+O1a+O1a
KEGG reaction class RC02420 (atom-type changes at the reaction centre, the different atoms and the matched atoms)

## Substrate-product pairs
Selenite / Selenate

## Reactions
p-Benzoquinone + Selenite + H2O + 2 H+ <=> Hydroquinone + Selenate (R13388)
Selenite + H2O + Ferricytochrome c <=> Selenate + Ferrocytochrome c (R07229)
